arsenate-mycothiol transferase
KEGG ortholog K18701
Symbol: arsC
EC: 2.8.4.2

## Functional classification
- KEGG Orthology (KO) > Not Included in Pathway or Brite > Unclassified: metabolism > Enzymes with EC numbers
- Enzymes > 2. Transferases > 2.8  Transferring sulfur-containing groups > 2.8.4  Transferring alkylthio groups > 2.8.4.2  arsenate-mycothiol transferase

## Cross-references
- COG: COG0394

## References
- Ordonez E et al. Arsenate reductase, mycothiol, and mycoredoxin concert thiol/disulfide exchange. J Biol Chem 284:15107-16 (2009) doi:10.1074/jbc.M900877200
